MEGF8: innate immunity interactions
Curated in InnateDB. Organism: Homo sapiens.

- MEGF8 interacts with ATXN7 (physical association). affinity chromatography technology, PMID 21078624; pull down, epithelial cell, embryonic kidney cell line, PMID 21078624